SARM1: innate immunity interactions
Curated in InnateDB. Organism: Homo sapiens.

SARM1 physically associates with UXT (physical association). anti tag coimmunoprecipitation, epithelial cell, embryonic kidney cell line, PMID 24021647